Data on one enzyme class from the literature (BRENDA) (part 4 of 10)
Reaction: broad endopeptidase specificity. Cleaves Glu-Val-Asn-Leu-/-Asp-Ala-Glu-Phe in the Swedish variant of Alzheimer's amyloid precursor protein

Lv, L.; Yang, Q.Y.; Zhao, Y.; Yao, C.S.; Sun, Y.; Yang, E.J.; Song, K.S.; Mook-Jung, I.; Fang, W.S. BACE1 (beta-secretase) inhibitory chromone glycosides from Aloe vera and Aloe nobilis (2008), Planta Med., 74, 540-545.
Organisms: Homo sapiens, Rattus norvegicus
Substrates and products: (7-methoxycoumarin-4-yl)-acetyl-Ser-Glu-Val-Asn-Leu-Asp-Ala-Glu-Phe-Arg-Lys-(2,4-dinitrophenyl)-Arg-Arg-NH2 + H2O -> ? [Rattus norvegicus]; 7-methoxycoumarin-4-yl-acetyl-SEVNLDAEFR-(2,4-dinitrophenyl)K-RR + H2O -> ? [Homo sapiens]; amyloid precursor protein + H2O -> amyloid protein 1-42 + ? [Rattus norvegicus]
Inhibitors (-): (6R)-2,6-anhydro-5-O-[(E)-2-(4-hydroxyphenyl)ethenyl]-6-[2-[(2R)-2-hydroxypropyl]-7-methoxy-5-methyl-4-oxo-4H-chromen-8-yl]-L-glucitol (inhibitor isolated from Aloe vera and Aloe nobilis. Inhibition of amyloid beta1-42 production by 7.4% in B103 neuroblastoma cells at 30 ppm) [Homo sapiens]; (6R)-2,6-anhydro-6-[7-methoxy-5-methyl-4-oxo-2-[(1E)-prop-1-en-1-yl]-4H-chromen-8-yl]-L-glucitol (inhibitor isolated from Aloe vera and Aloe nobilis. Inhibition of amyloid beta1-42 production by 12.3% in B103 neuroblastoma cells at 30 ppm) [Homo sapiens]; 1,5-anhydro-1-[7-hydroxy-2-[(2S)-2-hydroxypropyl]-5-methyl-4-oxo-4H-chromen-8-yl]hexitol (37.2% inhibition at 0.1 mM) [Rattus norvegicus]; 1,5-anhydro-1-[7-hydroxy-5-methyl-4-oxo-2-(2-oxopropyl)-4H-chromen-8-yl]-2-O-[(E)-2-(4-hydroxyphenyl)ethenyl]hexitol (39.5% inhibition at 0.1 mM) [Rattus norvegicus]; 1,5-anhydro-1-[7-methoxy-5-methyl-4-oxo-2-(2-oxopropyl)-4H-chromen-8-yl]hexitol (41.0% inhibition at 0.1 mM) [Rattus norvegicus]; 1,5-anhydro-2-O-[(E)-2-(4-hydroxy-3-methoxyphenyl)ethenyl]-1-[7-hydroxy-5-methyl-4-oxo-2-(2-oxopropyl)-4H-chromen-8-yl]hexitol (36.4% inhibition at 0.1 mM) [Rattus norvegicus]; 1,5-anhydro-2-O-[(E)-2-(4-hydroxy-3-methoxyphenyl)ethenyl]-1-[7-methoxy-5-methyl-4-oxo-2-(2-oxopropyl)-4H-chromen-8-yl]hexitol (48.7% inhibition at 0.1 mM) [Rattus norvegicus]; 2'-O-coumaroyl-(S)-aloesinol (51.9% inhibition at 0.1 mM) [Rattus norvegicus]; 2'-O-[p-methoxy-(E)-cinnamoyl]-(S)-aloesinol (34.1% inhibition at 0.1 mM) [Rattus norvegicus]; 8-C-glucosyl-(R)-aloesol (39.2% inhibition at 0.1 mM) [Rattus norvegicus]; 8-C-glucosyl-7-methoxy-(R)-aloesol (26.8% inhibition at 0.1 mM) [Rattus norvegicus]; 8-C-glucosyl-7-O-methylaloediol [Rattus norvegicus]; allo-aloeresin D [Rattus norvegicus]; aloeresin D (71.5% inhibition at 0.1 mM) [Rattus norvegicus]; aloesin (37.5% inhibition at 0.1 mM) [Rattus norvegicus]; C-2'-decoumaroyl-aloeresin G (72.0% inhibition at 0.1 mM) [Rattus norvegicus]; N-benzyloxycarbonyl-Val-Leu-leucinal [Rattus norvegicus]; rebaichromone [Rattus norvegicus]
IC50: 0.0116 mM for N-benzyloxycarbonyl-Val-Leu-leucinal [Rattus norvegicus]; 0.0205 mM for C-2'-decoumaroyl-aloeresin G [Rattus norvegicus]; 0.0205 mM for (6R)-2,6-anhydro-6-[7-methoxy-5-methyl-4-oxo-2-[(1E)-prop-1-en-1-yl]-4H-chromen-8-yl]-L-glucitol (pH 4.0, 25°C) [Homo sapiens]; 0.039 mM for aloeresin D [Rattus norvegicus]; 0.039 mM for (6R)-2,6-anhydro-5-O-[(E)-2-(4-hydroxyphenyl)ethenyl]-6-[2-[(2R)-2-hydroxypropyl]-7-methoxy-5-methyl-4-oxo-4H-chromen-8-yl]-L-glucitol (pH 4.0, 25°C) [Homo sapiens]
Source tissue: B-103 cell [Rattus norvegicus]; commercial preparation (recombinant enzyme) [Homo sapiens]

Augustin, S.; Huebbe, P.; Matzner, N.; Augustin, K.; Schliebs, R.; Cermak, R.; Wolffram, S.; Rimbach, G. Ginkgo biloba extract and its flavonol and terpenelactone fractions do not affect beta-secretase mRNA and enzyme activity levels in cultured neurons and in mice (2008), Planta Med., 74, 6-13.
Organisms: Homo sapiens
Inhibitors (-): in wild-type as well as transgenic Tg2576 mice, no effect on BACE-1 activity can be observed by standardized Ginkgo biloba extract EGb761, a flavonol fraction or a terpenelactone fraction from Ginkgo biloba leaf; neither standardized Ginkgo biloba extract EGb761, a flavonol fraction or a terpenelactone fraction from Ginkgo biloba leaf affect BACE-1 activity in vitro or in Neuro-2a cells
Source tissue: commercial preparation (recombinant enzyme)

Hebert, S.S.; Horre, K.; Nicolai, L.; Papadopoulou, A.S.; Mandemakers, W.; Silahtaroglu, A.N.; Kauppinen, S.; Delacourte, A.; De Strooper, B. Loss of microRNA cluster miR-29a/b-1 in sporadic Alzheimers disease correlates with increased BACE1/beta-secretase expression (2008), Proc. Natl. Acad. Sci. USA, 105, 6415-6420.
Organisms: Homo sapiens
Source tissue: brain; brain (BACE1 expression is decreased in diseased brain)
Application: medicine (in Alzheimer's disease patients displaying abnormally high BACE1 protein the microRNA miR-29a/b-1 cluster is significantly and Alzheimer's disease-dementia-specific decreased. There is a potential causal relationship between miR-29a/b-1 expression and amyloid beta generation in a cell culture model)

Rajendran, L.; Schneider, A.; Schlechtingen, G.; Weidlich, S.; Ries, J.; Braxmeier, T.; Schwille, P.; Schulz, J.B.; Schroeder, C.; Simons, M.; Jennings, G.; Knoelker, H.J.; Simons, K. Efficient inhibition of the Alzheimer's disease beta-secretase by membrane targeting (2008), Science, 320, 520-523.
Organisms: Homo sapiens

Chae, S.S.; Yoo, C.B.; Jo, C.; Yun, S.M.; Jo, S.A.; Koh, Y.H. Caspases-2 and -8 are involved in the presenilin1/gamma-secretase-dependent cleavage of amyloid precursor protein after the induction of apoptosis (2010), J. Neurosci. Res., 88, 1926-1933.
Organisms: Homo sapiens
Natural substrates and products: amyloid precursor protein + H2O -> C-terminal fragment C99 of amyloid precursor protein + ?
Source tissue: H4 neuroglioma cell

Koike, M.A.; Green, K.N.; Blurton-Jones, M.; Laferla, F.M. Oligemic hypoperfusion differentially affects Tau and amyloid-beta (2010), Am. J. Pathol., 177, 300-310.
Organisms: Mus musculus
Natural substrates and products: amyloid precursor protein + H2O -> fragments of amyloid precursor protein
Expression: up-regulated (oligemia/mild hypoperfusion produces a long lasting effect on Alzheimers disease related proteins, increasing amyloid-beta levels via enhanced BACE1 expression)
Source tissue: hippocampus

Kosicek, M.; Malnar, M.; Goate, A.; Hecimovic, S. Cholesterol accumulation in Niemann Pick type C (NPC) model cells causes a shift in APP localization to lipid rafts (2010), Biochem. Biophys. Res. Commun., 393, 404-409.
Organisms: Cricetulus griseus
Natural substrates and products: amyloid precursor protein + H2O -> fragments of amyloid precursor protein
Function: physiological function (BACE1 is a key protein in the pathogenesis of Alzheimer's disease)
Source tissue: CHO cell

Kihara, T.; Shimmyo, Y.; Akaike, A.; Niidome, T.; Sugimoto, H. Abeta-induced BACE-1 cleaves N-terminal sequence of mPGES-2 (2010), Biochem. Biophys. Res. Commun., 393, 728-733.
Organisms: Homo sapiens
Natural substrates and products: amyloid precursor protein + H2O -> fragments of amyloid precursor protein; membrane-bound prostaglandin E2 synthase-2 + H2O -> ? (BACE-1 is involved in the cleavage of membrane-bound prostaglandin E2 synthase-2 in its N-terminal portion, which, in turn, enhances the generation of prostaglandin E2)
Substrates and products: HTARWHLRAQDLHERSAAQLSLSS + H2O -> ?
Inhibitors (-): N-((1S,2R)-1-benzyl-3-cyclopropylamino-2-hydroxy-propyl)-5-(methanesulfonyl-methyl-amino)-N'-((R)-1-phenyl-ethyl)-isophthalamide (beta-secretase inhibitor IV)
Expression: up-regulated (amyloid beta augments protein levels of BACE-1 through oxidative stress, administration of amyloid beta 1-42 for 48 h significantly increases BACE-1 expression levels, simultaneous administration of ibuprofen or indomethacin (0.01 mM) significantly suppresses amyloid beta 1-42-induced BACE-1 up-regulation (0.005 mM, 48 h) in a concentration-dependent manner)
Localisation: Golgi apparatus

Kasturirangan, S.; Boddapati, S.; Sierks, M.R. Engineered proteolytic nanobodies reduce Abeta burden and ameliorate Abeta-induced cytotoxicity (2010), Biochemistry, 49, 4501-4508.
Organisms: Homo sapiens
Substrates and products: beta-amyloid precursor protein + H2O -> fragments of beta-amyloid precursor protein; does not cleave phosphoglucose isomerase
Application: medicine (the proteolytic nanobody Asec-1A engineered to cleave amyloid-beta at its alpha-secretase site has potential therapeutic value in the treatment of Alzheimer's disease)

Malnar, M.; Kosicek, M.; Mitterreiter, S.; Omerbasic, D.; Lichtenthaler, S.F.; Goate, A.; Hecimovic, S. Niemann Pick type C cells show cholesterol dependent decrease of APP expression at the cell surface its increased processing through the beta-secretase pathway (2010), Biochim. Biophys. Acta, 1802, 682-691.
Organisms: Cricetulus griseus
Natural substrates and products: beta-amyloid precursor protein + H2O -> fragments of amyloid precursor protein (the loss of Niemann-Pick type C1 increases beta-secretase cleavage of beta-amyloid precursor protein); beta-amyloid precursor protein + H2O -> fragments of beta-amyloid precursor protein
Expression: up-regulated (the loss of Niemann-Pick type C1 affects beta-amyloid generation by increasing beta-secretase cleavage)
Source tissue: CHO cell

Xu, W.; Chen, G.; Liew, O.W.; Zuo, Z.; Jiang, H.; Zhu, W. Novel non-peptide beta-secretase inhibitors derived from structure-based virtual screening and bioassay (2009), Bioorg. Med. Chem. Lett., 19, 3188-3192.
Organisms: Homo sapiens
Natural substrates and products: rhodamine-EVNLDAEFK-quencher + H2O -> ?
Inhibitors (-): 1-[(E)-[(4-methylquinazolin-2-yl)amino][(phenylcarbamoyl)amino]methylidene]-3-phenylurea (complete inhibition at 0.1 mM); 2-[(3-cyano-4,5,6,7-tetrahydro-1-benzothiophen-2-yl)amino]-2-oxoethyl [(4,6-diphenylpyrimidin-2-yl)sulfanyl]acetate (75% inhibition at 0.1 mM); 2-[(3-cyano-4,6-diphenylpyridin-2-yl)sulfanyl]-N-(3-nitrophenyl)acetamide (complete inhibition at 0.1 mM); 2-[(4-methyl-5-[2-[(4-methylphenyl)amino]-2-oxoethyl]-4H-1,2,4-triazol-3-yl)sulfanyl]-N-(4-phenyl-1,3-thiazol-2-yl)acetamide (83% inhibition at 0.1 mM); 2-[(6-[[4,6-di(piperidin-1-yl)-1,3,5-triazin-2-yl]amino]-1,3-benzothiazol-2-yl)sulfanyl]-N-(2-fluorophenyl)acetamide (90% inhibition at 0.1 mM); 2-[[3-cyano-4-(4-fluorophenyl)-6-phenylpyridin-2-yl]sulfanyl]-N-(tricyclo[3.3.1.1(3,7)]dec-1-yl)acetamide (45% inhibition at 0.1 mM); 2-[[3-cyano-6-(4-fluorophenyl)-4-phenylpyridin-2-yl]sulfanyl]-N-(5-ethyl-1,3,4-thiadiazol-2-yl)acetamide (80% inhibition at 0.1 mM); 2-[[4-(4-chlorophenyl)-3-cyano-6-(4-methoxyphenyl)pyridin-2-yl]sulfanyl]-N-(naphthalen-2-yl)-N-phenylacetamide (68% inhibition at 0.1 mM); 2-[[4-benzyl-5-(1H-indol-3-ylmethyl)-4H-1,2,4-triazol-3-yl]sulfanyl]-1-(1H-indol-3-yl)ethanone (75% inhibition at 0.1 mM); 3-(benzylsulfanyl)-6-(5-chloro-3-methyl-1-phenyl-1H-pyrazol-4-yl)-6,7-dihydro[1,2,4]triazino[5,6-d][3,1]benzoxazepine (48% inhibition at 0.1 mM); 4-bromo-N-[(4-bromophenyl)sulfonyl]-N-[1-(3,4-dichlorobenzyl)-1H-pyrazol-4-yl]benzenesulfonamide (50% inhibition at 0.1 mM); Lys-Thr-Glu-Glu-Ile-Ser-Glu-Val-Asn-Sta-Val-Ala-Glu-Phe (complete inhibition at 0.1 mM); N,N'-bis(3-cyano-4,5,6,7,8,9-hexahydrocycloocta[b]thiophen-2-yl)-2,2,3,3,4,4,5,5-octafluorohexanediamide (87% inhibition at 0.1 mM); N-[(Z)-[(4,6-dimethylpyrimidin-2-yl)amino][(3-nitrophenyl)amino]methylidene]-10H-phenothiazine-10-carboxamide (80% inhibition at 0.1 mM); N-[2-(3,4-dimethoxyphenyl)ethyl]-2-[(6-[[4,6-di(piperidin-1-yl)-1,3,5-triazin-2-yl]amino]-1,3-benzothiazol-2-yl)sulfanyl]acetamide (80% inhibition at 0.1 mM); N-[5-(2,3-dichlorobenzyl)-1,3-thiazol-2-yl]-4-([[4-phenyl-5-(pyridin-4-yl)-4H-1,2,4-triazol-3-yl]sulfanyl]methyl)benzamide (78% inhibition at 0.1 mM)
IC50: 0.00012 mM for Lys-Thr-Glu-Glu-Ile-Ser-Glu-Val-Asn-Sta-Val-Ala-Glu-Phe (in 50 mM Tris (pH 7.5), at 25°C); 0.0028 mM for N-[2-(3,4-dimethoxyphenyl)ethyl]-2-[(6-[[4,6-di(piperidin-1-yl)-1,3,5-triazin-2-yl]amino]-1,3-benzothiazol-2-yl)sulfanyl]acetamide (in 50 mM Tris (pH 7.5), at 25°C); 0.003 mM for 1-[(E)-[(4-methylquinazolin-2-yl)amino][(phenylcarbamoyl)amino]methylidene]-3-phenylurea (in 50 mM Tris (pH 7.5), at 25°C); 0.0102 mM for 2-[(6-[[4,6-di(piperidin-1-yl)-1,3,5-triazin-2-yl]amino]-1,3-benzothiazol-2-yl)sulfanyl]-N-(2-fluorophenyl)acetamide (in 50 mM Tris (pH 7.5), at 25°C); 0.0122 mM for N,N'-bis(3-cyano-4,5,6,7,8,9-hexahydrocycloocta[b]thiophen-2-yl)-2,2,3,3,4,4,5,5-octafluorohexanediamide (in 50 mM Tris (pH 7.5), at 25°C); 0.02 mM for 2-[(3-cyano-4,6-diphenylpyridin-2-yl)sulfanyl]-N-(3-nitrophenyl)acetamide (in 50 mM Tris (pH 7.5), at 25°C); 0.021 mM for 2-[(4-methyl-5-[2-[(4-methylphenyl)amino]-2-oxoethyl]-4H-1,2,4-triazol-3-yl)sulfanyl]-N-(4-phenyl-1,3-thiazol-2-yl)acetamide (in 50 mM Tris (pH 7.5), at 25°C); 0.0286 mM for N-[(Z)-[(4,6-dimethylpyrimidin-2-yl)amino][(3-nitrophenyl)amino]methylidene]-10H-phenothiazine-10-carboxamide (in 50 mM Tris (pH 7.5), at 25°C); 0.0345 mM for 2-[(3-cyano-4,5,6,7-tetrahydro-1-benzothiophen-2-yl)amino]-2-oxoethyl [(4,6-diphenylpyrimidin-2-yl)sulfanyl]acetate (in 50 mM Tris (pH 7.5), at 25°C); 0.05 mM for 2-[[3-cyano-6-(4-fluorophenyl)-4-phenylpyridin-2-yl]sulfanyl]-N-(5-ethyl-1,3,4-thiadiazol-2-yl)acetamide (in 50 mM Tris (pH 7.5), at 25°C); 0.05 mM for 2-[[4-(4-chlorophenyl)-3-cyano-6-(4-methoxyphenyl)pyridin-2-yl]sulfanyl]-N-(naphthalen-2-yl)-N-phenylacetamide (in 50 mM Tris (pH 7.5), at 25°C); 0.09 mM for 4-bromo-N-[(4-bromophenyl)sulfonyl]-N-[1-(3,4-dichlorobenzyl)-1H-pyrazol-4-yl]benzenesulfonamide (in 50 mM Tris (pH 7.5), at 25°C); 0.1 mM for N-[5-(2,3-dichlorobenzyl)-1,3-thiazol-2-yl]-4-([[4-phenyl-5-(pyridin-4-yl)-4H-1,2,4-triazol-3-yl]sulfanyl]methyl)benzamide (IC50 above 0.1 mM, in 50 mM Tris (pH 7.5), at 25°C); 0.1 mM for 2-[[4-benzyl-5-(1H-indol-3-ylmethyl)-4H-1,2,4-triazol-3-yl]sulfanyl]-1-(1H-indol-3-yl)ethanone (in 50 mM Tris (pH 7.5), at 25°C); 0.1 mM for 3-(benzylsulfanyl)-6-(5-chloro-3-methyl-1-phenyl-1H-pyrazol-4-yl)-6,7-dihydro[1,2,4]triazino[5,6-d][3,1]benzoxazepine (in 50 mM Tris (pH 7.5), at 25°C); 0.118 mM for 2-[[3-cyano-4-(4-fluorophenyl)-6-phenylpyridin-2-yl]sulfanyl]-N-(tricyclo[3.3.1.1(3,7)]dec-1-yl)acetamide (in 50 mM Tris (pH 7.5), at 25°C)

Huber, T.; Manzenrieder, F.; Kuttruff, C.A.; Dorner-Ciossek, C.; Kessler, H. Prolonged stability by cyclization: Macrocyclic phosphino dipeptide isostere inhibitors of beta-secretase (BACE1) (2009), Bioorg. Med. Chem. Lett., 19, 4427-4431.
Organisms: Homo sapiens
Inhibitors (-): L-alpha-glutamyl-L-leucyl-N-[(2S,5S,8S,14R)-2-carboxy-5-(carboxymethoxy)-13-hydroxy-11,16-dimethyl-13-oxido-4,7,10-trioxo-1-phenyl-8-(propan-2-yl)-3,6,9-triaza-13-lambda5-phosphaheptadecan-14-yl]-L-alpha-asparagine; N-[(3S,6S,13R)-13-[(3-[[(2S)-1-[[(1S)-1-(carboxymethoxy)-2-[[(1S)-1-carboxy-2-phenylethyl]amino]-2-oxoethyl]amino]-3-methyl-1-oxobutan-2-yl]amino]-2-methyl-3-oxopropyl)(hydroxy)phosphoryl]-3-(carboxymethyl)-2,5-dioxo-1,4-diazacyclotridecan-6-yl]-L-alpha-glutamine; OM00-3
IC50: 0.000006 mM for OM00-3 (pH and temperature not specified in the publication); 0.000012 mM for L-alpha-glutamyl-L-leucyl-N-[(2S,5S,8S,14R)-2-carboxy-5-(carboxymethoxy)-13-hydroxy-11,16-dimethyl-13-oxido-4,7,10-trioxo-1-phenyl-8-(propan-2-yl)-3,6,9-triaza-13-lambda5-phosphaheptadecan-14-yl]-L-alpha-asparagine (pH and temperature not specified in the publication)

Hills, I.D.; Holloway, M.K.; de Leon, P.; Nomland, A.; Zhu, H.; Rajapakse, H.; Allison, T.J.; Munshi, S.K.; Colussi, D.; Pietrak, B.L.; Toolan, D.; Haugabook, S.J.; Graham, S.L.; Stachel, S.J. A conformational constraint improves a beta-secretase inhibitor but for an unexpected reason (2009), Bioorg. Med. Chem. Lett., 19, 4993-4995.
Organisms: Homo sapiens
Natural substrates and products: beta-amyloid precursor protein + H2O -> fragments of amyloid precursor protein
Inhibitors (-): 4-[1-(4-methoxyphenyl)-2-[4-(trifluoromethyl)phenyl]ethyl]-1-methyl-1H-imidazol-2-amine; 4-[2-(2-methoxy-5-nitrophenyl)-1-(4-methoxyphenyl)ethyl]-1-methyl-1H-imidazol-2-amine; 4-[4-fluoro-5-methoxy-2-[4-(trifluoromethyl)phenyl]-2,3-dihydro-1H-inden-1-yl]-1-methyl-1H-imidazol-2-amine (highly active BACE-1 inhibitor); 4-[5-methoxy-2-(2-methoxy-5-nitrophenyl)-2,3-dihydro-1H-inden-1-yl]-1-methyl-1H-imidazol-2-amine; 4-[5-methoxy-2-[4-(trifluoromethyl)phenyl]-2,3-dihydro-1H-inden-1-yl]-1-methyl-1H-imidazol-2-amine
IC50: 0.000063 mM for 4-[4-fluoro-5-methoxy-2-[4-(trifluoromethyl)phenyl]-2,3-dihydro-1H-inden-1-yl]-1-methyl-1H-imidazol-2-amine (pH and temperature not specified in the publication); 0.00035 mM for 4-[5-methoxy-2-[4-(trifluoromethyl)phenyl]-2,3-dihydro-1H-inden-1-yl]-1-methyl-1H-imidazol-2-amine (pH and temperature not specified in the publication); 0.00047 mM for 4-[2-(2-methoxy-5-nitrophenyl)-1-(4-methoxyphenyl)ethyl]-1-methyl-1H-imidazol-2-amine (pH and temperature not specified in the publication); 0.0018 mM for 4-[1-(4-methoxyphenyl)-2-[4-(trifluoromethyl)phenyl]ethyl]-1-methyl-1H-imidazol-2-amine (pH and temperature not specified in the publication); 0.0032 mM for 4-[5-methoxy-2-(2-methoxy-5-nitrophenyl)-2,3-dihydro-1H-inden-1-yl]-1-methyl-1H-imidazol-2-amine (pH and temperature not specified in the publication)

Hanessian, S.; Shao, Z.; Betschart, C.; Rondeau, J.M.; Neumann, U.; Tintelnot-Blomley, M. Structure-based design and synthesis of novel P2/P3 modified, non-peptidic beta-secretase (BACE-1) inhibitors (2010), Bioorg. Med. Chem. Lett., 20, 1924-1927.
Organisms: Homo sapiens
Natural substrates and products: beta-amyloid precursor protein + H2O -> fragments of amyloid precursor protein
Inhibitors (-): (1R,3S)-3-[(1S)-1-(acetylamino)-2-methylpropyl]-N-[(2S,3S,5R)-6-(butylamino)-3-hydroxy-5-methyl-6-oxo-1-phenylhexan-2-yl]cyclohexanecarboxamide; (1R,3S)-3-[(1S)-1-(acetylamino)-3-methylbutyl]-N-[(2S,3S,5R)-6-(butylamino)-3-hydroxy-5-methyl-6-oxo-1-phenylhexan-2-yl]cyclohexanecarboxamide (11% inhibition at 0.01 mM); (1R,3S)-3-[(1S)-1-(acetylamino)butyl]-N-[(2S,3S,5R)-6-(butylamino)-3-hydroxy-5-methyl-6-oxo-1-phenylhexan-2-yl]cyclohexanecarboxamide (15% inhibition at 0.01 mM); (1R,3S)-3-[(1S)-1-(acetylamino)ethyl]-N-[(2S,3S,5R)-6-(butylamino)-3-hydroxy-5-methyl-6-oxo-1-phenylhexan-2-yl]cyclohexanecarboxamide (8% inhibition at 0.01 mM); (1R,3S)-3-[(1S)-1-(acetylamino)propyl]-N-[(2S,3S,5R)-6-(butylamino)-3-hydroxy-5-methyl-6-oxo-1-phenylhexan-2-yl]cyclohexanecarboxamide (17% inhibition at 0.01 mM); (1R,3S)-3-[1-(acetylamino)-3-methylbutyl]-N-[(2S,3S,5R)-6-(butylamino)-3-hydroxy-5-methyl-6-oxo-1-phenylhexan-2-yl]cyclohexanecarboxamide (42% inhibition at 0.01 mM); (1R,3S)-3-[1-(acetylamino)butyl]-N-[(2S,3S,5R)-6-(butylamino)-3-hydroxy-5-methyl-6-oxo-1-phenylhexan-2-yl]cyclohexanecarboxamide (80% inhibition at 0.01 mM); (1R,3S)-3-[1-(acetylamino)cyclopentyl]-N-[(2S,3S,5R)-6-(butylamino)-3-hydroxy-5-methyl-6-oxo-1-phenylhexan-2-yl]cyclohexanecarboxamide; (1R,3S)-3-[1-(acetylamino)ethyl]-N-[(2S,3S,5R)-6-(butylamino)-3-hydroxy-5-methyl-6-oxo-1-phenylhexan-2-yl]cyclohexanecarboxamide (14% inhibition at 0.01 mM); (1R,3S)-3-[1-(acetylamino)propyl]-N-[(2S,3S,5R)-6-(butylamino)-3-hydroxy-5-methyl-6-oxo-1-phenylhexan-2-yl]cyclohexanecarboxamide (24% inhibition at 0.01 mM); (1R,3S)-3-[2-(acetylamino)propan-2-yl]-N-[(2S,3S)-3-hydroxy-1-phenyl-4-[[3-(propan-2-yl)benzyl]amino]butan-2-yl]cyclohexanecarboxamide; (1R,3S)-3-[2-(acetylamino)propan-2-yl]-N-[(2S,3S,5R)-6-(butylamino)-3-hydroxy-5-methyl-6-oxo-1-phenylhexan-2-yl]cyclohexanecarboxamide; (1R,3S)-N-[(2S,3S)-3-hydroxy-1-phenyl-4-[[3-(propan-2-yl)benzyl]amino]butan-2-yl]-3-[2-(2-oxopiperidin-1-yl)propan-2-yl]cyclohexanecarboxamide; (1R,3S)-N-[(2S,3S)-3-hydroxy-1-phenyl-4-[[3-(propan-2-yl)benzyl]amino]butan-2-yl]-3-[2-(2-oxopyrrolidin-1-yl)propan-2-yl]cyclohexanecarboxamide; (1R,3S)-N-[(2S,3S)-3-hydroxy-1-phenyl-4-[[3-(propan-2-yl)benzyl]amino]butan-2-yl]-3-[2-(propanoylamino)propan-2-yl]cyclohexanecarboxamide; (1R,3S)-N-[(2S,3S)-3-hydroxy-1-phenyl-4-[[3-(propan-2-yl)benzyl]amino]butan-2-yl]-3-[2-[methyl(propanoyl)amino]propan-2-yl]cyclohexanecarboxamide; N-acetyl-L-alanyl-N-[(4S,5S,7R)-8-(butylamino)-5-hydroxy-2,7-dimethyl-8-oxooctan-4-yl]-L-methioninamide; N-acetyl-L-leucyl-N-[(4S,5S,7R)-8-(butylamino)-5-hydroxy-2,7-dimethyl-8-oxooctan-4-yl]-L-alaninamide; N-acetyl-L-leucyl-N-[(4S,5S,7R)-8-(butylamino)-5-hydroxy-2,7-dimethyl-8-oxooctan-4-yl]-L-methioninamide; N-acetyl-L-valyl-N-[(4S,5S,7R)-8-(butylamino)-5-hydroxy-2,7-dimethyl-8-oxooctan-4-yl]-L-methioninamide
IC50: 0.0000025 mM for (1R,3S)-N-[(2S,3S)-3-hydroxy-1-phenyl-4-[[3-(propan-2-yl)benzyl]amino]butan-2-yl]-3-[2-(2-oxopiperidin-1-yl)propan-2-yl]cyclohexanecarboxamide (pH and temperature not specified in the publication); 0.000025 mM for (1R,3S)-N-[(2S,3S)-3-hydroxy-1-phenyl-4-[[3-(propan-2-yl)benzyl]amino]butan-2-yl]-3-[2-(2-oxopyrrolidin-1-yl)propan-2-yl]cyclohexanecarboxamide (pH and temperature not specified in the publication); 0.000053 mM for N-acetyl-L-leucyl-N-[(4S,5S,7R)-8-(butylamino)-5-hydroxy-2,7-dimethyl-8-oxooctan-4-yl]-L-methioninamide (pH and temperature not specified in the publication); 0.00012 mM for N-acetyl-L-leucyl-N-[(4S,5S,7R)-8-(butylamino)-5-hydroxy-2,7-dimethyl-8-oxooctan-4-yl]-L-alaninamide (pH and temperature not specified in the publication); 0.00014 mM for (1R,3S)-N-[(2S,3S)-3-hydroxy-1-phenyl-4-[[3-(propan-2-yl)benzyl]amino]butan-2-yl]-3-[2-(2-oxopiperidin-1-yl)propan-2-yl]cyclohexanecarboxamide (pH and temperature not specified in the publication); 0.00015 mM for (1R,3S)-N-[(2S,3S)-3-hydroxy-1-phenyl-4-[[3-(propan-2-yl)benzyl]amino]butan-2-yl]-3-[2-[methyl(propanoyl)amino]propan-2-yl]cyclohexanecarboxamide (pH and temperature not specified in the publication); 0.00017 mM for (1R,3S)-3-[(1S)-1-(acetylamino)-2-methylpropyl]-N-[(2S,3S,5R)-6-(butylamino)-3-hydroxy-5-methyl-6-oxo-1-phenylhexan-2-yl]cyclohexanecarboxamide (pH and temperature not specified in the publication); 0.0002 mM for (1R,3S)-N-[(2S,3S)-3-hydroxy-1-phenyl-4-[[3-(propan-2-yl)benzyl]amino]butan-2-yl]-3-[2-[methyl(propanoyl)amino]propan-2-yl]cyclohexanecarboxamide (pH and temperature not specified in the publication); 0.00037 mM for (1R,3S)-3-[2-(acetylamino)propan-2-yl]-N-[(2S,3S,5R)-6-(butylamino)-3-hydroxy-5-methyl-6-oxo-1-phenylhexan-2-yl]cyclohexanecarboxamide (pH and temperature not specified in the publication); 0.00037 mM for N-acetyl-L-valyl-N-[(4S,5S,7R)-8-(butylamino)-5-hydroxy-2,7-dimethyl-8-oxooctan-4-yl]-L-methioninamide (pH and temperature not specified in the publication); 0.00058 mM for (1R,3S)-N-[(2S,3S)-3-hydroxy-1-phenyl-4-[[3-(propan-2-yl)benzyl]amino]butan-2-yl]-3-[2-(propanoylamino)propan-2-yl]cyclohexanecarboxamide (pH and temperature not specified in the publication); 0.0008 mM for (1R,3S)-3-[(1S)-1-(acetylamino)-2-methylpropyl]-N-[(2S,3S,5R)-6-(butylamino)-3-hydroxy-5-methyl-6-oxo-1-phenylhexan-2-yl]cyclohexanecarboxamide (pH and temperature not specified in the publication); 0.00096 mM for (1R,3S)-N-[(2S,3S)-3-hydroxy-1-phenyl-4-[[3-(propan-2-yl)benzyl]amino]butan-2-yl]-3-[2-(2-oxopyrrolidin-1-yl)propan-2-yl]cyclohexanecarboxamide (pH and temperature not specified in the publication); 0.0015 mM for (1R,3S)-3-[1-(acetylamino)cyclopentyl]-N-[(2S,3S,5R)-6-(butylamino)-3-hydroxy-5-methyl-6-oxo-1-phenylhexan-2-yl]cyclohexanecarboxamide (pH and temperature not specified in the publication); 0.0027 mM for (1R,3S)-3-[1-(acetylamino)cyclopentyl]-N-[(2S,3S,5R)-6-(butylamino)-3-hydroxy-5-methyl-6-oxo-1-phenylhexan-2-yl]cyclohexanecarboxamide (pH and temperature not specified in the publication); 0.0037 mM for (1R,3S)-3-[2-(acetylamino)propan-2-yl]-N-[(2S,3S,5R)-6-(butylamino)-3-hydroxy-5-methyl-6-oxo-1-phenylhexan-2-yl]cyclohexanecarboxamide (pH and temperature not specified in the publication); 0.0037 mM for (1R,3S)-N-[(2S,3S)-3-hydroxy-1-phenyl-4-[[3-(propan-2-yl)benzyl]amino]butan-2-yl]-3-[2-(propanoylamino)propan-2-yl]cyclohexanecarboxamide (pH and temperature not specified in the publication); 0.0038 mM for (1R,3S)-3-[2-(acetylamino)propan-2-yl]-N-[(2S,3S)-3-hydroxy-1-phenyl-4-[[3-(propan-2-yl)benzyl]amino]butan-2-yl]cyclohexanecarboxamide (pH and temperature not specified in the publication); 0.004 mM for N-acetyl-L-alanyl-N-[(4S,5S,7R)-8-(butylamino)-5-hydroxy-2,7-dimethyl-8-oxooctan-4-yl]-L-methioninamide (pH and temperature not specified in the publication); 0.0042 mM for (1R,3S)-3-[2-(acetylamino)propan-2-yl]-N-[(2S,3S)-3-hydroxy-1-phenyl-4-[[3-(propan-2-yl)benzyl]amino]butan-2-yl]cyclohexanecarboxamide (pH and temperature not specified in the publication)

Malamas, M.S.; Barnes, K.; Hui, Y.; Johnson, M.; Lovering, F.; Condon, J.; Fobare, W.; Solvibile, W.; Turner, J.; Hu, Y.; Manas, E.S.; Fan, K.; Olland, A.; Chopra, R.; Bard, J.; Pangalos, M.N.; Reinhart, P.; Robichaud, A.J. Novel pyrrolyl 2-aminopyridines as potent and selective human beta-secretase (BACE1) inhibitors (2010), Bioorg. Med. Chem. Lett., 20, 2068-2073.
Organisms: Homo sapiens
Natural substrates and products: amyloid precursor protein + H2O -> fragments of amyloid precursor protein
Inhibitors (-): 2-[[2-amino-6-([2-(2-chlorophenyl)-5-[4-(pentyloxy)phenyl]-1H-pyrrol-1-yl]methyl)pyridin-3-yl]amino]ethanol; 2-[[2-amino-6-([2-(2-chlorophenyl)-5-[4-(pentyloxy)phenyl]-1H-pyrrol-1-yl]methyl)pyridin-3-yl]oxy]ethanol (1.7% inhibition at 0.0125 mM); 2-[[2-amino-6-([2-(2-chlorophenyl)-5-[4-(pyrimidin-5-yloxy)phenyl]-1H-pyrrol-1-yl]methyl)pyridin-3-yl]amino]ethanol (8.46% inhibition at 0.0125 mM); 2-[[2-amino-6-([2-(2-chlorophenyl)-5-[4-(pyrimidin-5-yloxy)phenyl]-1H-pyrrol-1-yl]methyl)pyridin-3-yl]oxy]ethanol (5.43% inhibition at 0.0125 mM); 3-[[2-amino-6-([2-(2-chlorophenyl)-5-[4-(pentyloxy)phenyl]-1H-pyrrol-1-yl]methyl)pyridin-3-yl]amino]propan-1-ol; 3-[[2-amino-6-([2-(2-chlorophenyl)-5-[4-(pentyloxy)phenyl]-1H-pyrrol-1-yl]methyl)pyridin-3-yl]oxy]propan-1-ol (47% inhibition at 0.0125 mM); 4-(4-[1-[(6-aminopyridin-2-yl)methyl]-5-(2-chlorophenyl)-1H-pyrrol-2-yl]phenoxy)butanenitrile; 4-[1-[(6-aminopyridin-2-yl)methyl]-5-phenyl-1H-pyrrol-2-yl]-N-(prop-2-en-1-yl)benzamide (6.2% inhibition at 0.0125 mM); 4-[1-[(6-aminopyridin-2-yl)methyl]-5-phenyl-1H-pyrrol-2-yl]-N-(propan-2-yl)benzamide (6.58% inhibition at 0.0125 mM); 4-[1-[(6-aminopyridin-2-yl)methyl]-5-phenyl-1H-pyrrol-2-yl]-N-butylbenzamide (45% inhibition at 0.0125 mM); 4-[1-[(6-aminopyridin-2-yl)methyl]-5-phenyl-1H-pyrrol-2-yl]-N-cyclobutylbenzamide (38.4% inhibition at 0.0125 mM); 4-[1-[(6-aminopyridin-2-yl)methyl]-5-phenyl-1H-pyrrol-2-yl]-N-cyclopropylbenzamide (10.6% inhibition at 0.0125 mM); 4-[1-[(6-aminopyridin-2-yl)methyl]-5-phenyl-1H-pyrrol-2-yl]-N-ethylbenzamide (36% inhibition at 0.0125 mM); 4-[1-[(6-aminopyridin-2-yl)methyl]-5-phenyl-1H-pyrrol-2-yl]-N-propylbenzamide (28% inhibition at 0.0125 mM); 6-([2-(2-chlorophenyl)-5-[4-(1,3-thiazol-2-yloxy)phenyl]-1H-pyrrol-1-yl]methyl)pyridin-2-amine (3.4% inhibition at 0.0125 mM); 6-([2-(2-chlorophenyl)-5-[4-(hexyloxy)phenyl]-1H-pyrrol-1-yl]methyl)pyridin-2-amine (13% inhibition at 0.0125 mM); 6-([2-(2-chlorophenyl)-5-[4-(pentyloxy)phenyl]-1H-pyrrol-1-yl]methyl)pyridin-2-amine (31% inhibition at 0.0125 mM); 6-([2-(2-chlorophenyl)-5-[4-(pyrazin-2-yloxy)phenyl]-1H-pyrrol-1-yl]methyl)pyridin-2-amine (46.6% inhibition at 0.0125 mM); 6-([2-(2-chlorophenyl)-5-[4-(pyridazin-3-yloxy)phenyl]-1H-pyrrol-1-yl]methyl)pyridin-2-amine (10.4% inhibition at 0.0125 mM); 6-([2-(2-chlorophenyl)-5-[4-(pyridin-2-yloxy)phenyl]-1H-pyrrol-1-yl]methyl)pyridin-2-amine (6.61% inhibition at 0.0125 mM); 6-([2-(2-chlorophenyl)-5-[4-(pyridin-3-yloxy)phenyl]-1H-pyrrol-1-yl]methyl)pyridin-2-amine (7.1% inhibition at 0.0125 mM); 6-([2-(2-chlorophenyl)-5-[4-(pyridin-4-yloxy)phenyl]-1H-pyrrol-1-yl]methyl)pyridin-2-amine (7.22% inhibition at 0.0125 mM); 6-([2-(2-chlorophenyl)-5-[4-(pyrimidin-2-yloxy)phenyl]-1H-pyrrol-1-yl]methyl)pyridin-2-amine (9.7% inhibition at 0.0125 mM); 6-[(2,5-diphenyl-1H-pyrrol-1-yl)methyl]pyridin-2-amine (15% inhibition at 0.0125 mM); 6-[[2-(2-chlorophenyl)-5-(4-methoxyphenyl)-1H-pyrrol-1-yl]methyl]pyridin-2-amine (30% inhibition at 0.0125 mM); 6-[[2-(2-chlorophenyl)-5-(4-phenoxyphenyl)-1H-pyrrol-1-yl]methyl]pyridin-2-amine (16% inhibition at 0.0125 mM); 6-[[2-(2-chlorophenyl)-5-(4-propoxyphenyl)-1H-pyrrol-1-yl]methyl]pyridin-2-amine (48% inhibition at 0.0125 mM); 6-[[2-(4-butoxyphenyl)-5-(2-chlorophenyl)-1H-pyrrol-1-yl]methyl]pyridin-2-amine (31% inhibition at 0.0125 mM); N-(4-[1-[(6-aminopyridin-2-yl)methyl]-5-(2-chlorophenyl)-1H-pyrrol-2-yl]phenyl)pyrimidin-5-amine (9.8% inhibition at 0.0125 mM)
IC50: 0.00047 mM for 3-[[2-amino-6-([2-(2-chlorophenyl)-5-[4-(pentyloxy)phenyl]-1H-pyrrol-1-yl]methyl)pyridin-3-yl]amino]propan-1-ol (pH and temperature not specified in the publication); 0.001 mM for 2-[[2-amino-6-([2-(2-chlorophenyl)-5-[4-(pentyloxy)phenyl]-1H-pyrrol-1-yl]methyl)pyridin-3-yl]amino]ethanol (pH and temperature not specified in the publication); 0.0071 mM for 4-(4-[1-[(6-aminopyridin-2-yl)methyl]-5-(2-chlorophenyl)-1H-pyrrol-2-yl]phenoxy)butanenitrile (pH and temperature not specified in the publication)

Huang, Y.; Strobel, E.D.; Ho, C.Y.; Reynolds, C.H.; Conway, K.A.; Piesvaux, J.A.; Brenneman, D.E.; Yohrling, G.J.; Moore Arnold, H.; Rosenthal, D.; Alexander, R.S.; Tounge, B.A.; Mercken, M.; Vandermeeren, M.; Parker, M.H.; Reitz, A.B.; Baxter, E.W. Macrocyclic BACE inhibitors: Optimization of a micromolar hit to nanomolar leads (2010), Bioorg. Med. Chem. Lett., 20, 3158-3160.
Organisms: Homo sapiens
Natural substrates and products: amyloid precursor protein + H2O -> fragments of amyloid precursor protein
Inhibitors (-): (13S)-15-amino-10,13-dicyclohexyl-19-fluoro-2-oxa-10,14,16-triazatetracyclo[12.5.3.1(3,7).0(17,21)]tricosa-1(19),3(23),4,6,15,17,20-heptaen-11-one; (13S)-15-amino-10,13-dicyclohexyl-19-methoxy-2-oxa-10,14,16-triazatetracyclo[12.5.3.1(3,7).0(17,21)]tricosa-1(19),3(23),4,6,15,17,20-heptaen-11-one; (13S)-15-amino-10,13-dicyclohexyl-2-oxa-10,14,16,19-tetraazatetracyclo[12.5.3.1(3,7).0(17,21)]tricosa-1(19),3(23),4,6,15,17,20-heptaen-11-one; (14S)-16-amino-10,14-dicyclohexyl-2-oxa-10,15,17-triazatetracyclo[13.5.3.1(3,7).0(18,22)]tetracosa-1(20),3(24),4,6,16,18,21-heptaen-11-one (potent inhibitor); (14S)-16-amino-10-cyclohexyl-14-(propan-2-yl)-2-oxa-10,15,17-triazatetracyclo[13.5.3.1(3,7).0(18,22)]tetracosa-1(20),3(24),4,6,16,18,21-heptaen-11-one; (14S)-16-amino-14-(propan-2-yl)-10-(tetrahydro-2H-pyran-4-yl)-2-oxa-10,15,17-triazatetracyclo[13.5.3.1(3,7).0(18,22)]tetracosa-1(20),3(24),4,6,16,18,21-heptaen-11-one; (14S)-16-amino-14-cyclohexyl-10-(tetrahydro-2H-pyran-4-yl)-2-oxa-10,15,17-triazatetracyclo[13.5.3.1(3,7).0(18,22)]tetracosa-1(20),3(24),4,6,16,18,21-heptaen-11-one; (15R)-17-amino-11,15-dicyclohexyl-2-oxa-11,16,18-triazatetracyclo[14.5.3.1(3,7).0(19,23)]pentacosa-1(21),3(25),4,6,17,19,22-heptaen-12-one; (15S)-17-amino-11,15-dicyclohexyl-2-oxa-11,16,18-triazatetracyclo[14.5.3.1(3,7).0(19,23)]pentacosa-1(21),3(25),4,6,17,19,22-heptaen-12-one; 16-amino-11-cyclohexyl-2-oxa-11,15,17-triazatetracyclo[13.5.3.1(3,7).0(18,22)]tetracosa-1(20),3(24),4,6,16,18,21-heptaen-12-one; 2-amino-3,4-dihydroquinazoline; cis-4-[(13S)-15-amino-13-cyclohexyl-11-oxo-2-oxa-10,14,16-triazatetracyclo[12.5.3.1(3,7).0(17,21)]tricosa-1(19),3(23),4,6,15,17,20-heptaen-10-yl]cyclohexanecarboxylic acid; OM99-2; trans-4-[(13S)-15-amino-13-cyclohexyl-11-oxo-2-oxa-10,14,16-triazatetracyclo[12.5.3.1(3,7).0(17,21)]tricosa-1(19),3(23),4,6,15,17,20-heptaen-10-yl]cyclohexanecarboxylic acid
Ki: 0.000005 mM for (14S)-16-amino-10,14-dicyclohexyl-2-oxa-10,15,17-triazatetracyclo[13.5.3.1(3,7).0(18,22)]tetracosa-1(20),3(24),4,6,16,18,21-heptaen-11-one (pH and temperature not specified in the publication); 0.000005 mM for (13S)-15-amino-10,13-dicyclohexyl-2-oxa-10,14,16,19-tetraazatetracyclo[12.5.3.1(3,7).0(17,21)]tricosa-1(19),3(23),4,6,15,17,20-heptaen-11-one (pH and temperature not specified in the publication); 0.000008 mM for (14S)-16-amino-10-cyclohexyl-14-(propan-2-yl)-2-oxa-10,15,17-triazatetracyclo[13.5.3.1(3,7).0(18,22)]tetracosa-1(20),3(24),4,6,16,18,21-heptaen-11-one (pH and temperature not specified in the publication); 0.000008 mM for (13S)-15-amino-10,13-dicyclohexyl-19-fluoro-2-oxa-10,14,16-triazatetracyclo[12.5.3.1(3,7).0(17,21)]tricosa-1(19),3(23),4,6,15,17,20-heptaen-11-one (pH and temperature not specified in the publication); 0.000012 mM for (13S)-15-amino-10,13-dicyclohexyl-19-methoxy-2-oxa-10,14,16-triazatetracyclo[12.5.3.1(3,7).0(17,21)]tricosa-1(19),3(23),4,6,15,17,20-heptaen-11-one (pH and temperature not specified in the publication); 0.000017 mM for (14S)-16-amino-14-cyclohexyl-10-(tetrahydro-2H-pyran-4-yl)-2-oxa-10,15,17-triazatetracyclo[13.5.3.1(3,7).0(18,22)]tetracosa-1(20),3(24),4,6,16,18,21-heptaen-11-one (pH and temperature not specified in the publication); 0.00002 mM for cis-4-[(13S)-15-amino-13-cyclohexyl-11-oxo-2-oxa-10,14,16-triazatetracyclo[12.5.3.1(3,7).0(17,21)]tricosa-1(19),3(23),4,6,15,17,20-heptaen-10-yl]cyclohexanecarboxylic acid (pH and temperature not specified in the publication); 0.000022 mM for (14S)-16-amino-14-(propan-2-yl)-10-(tetrahydro-2H-pyran-4-yl)-2-oxa-10,15,17-triazatetracyclo[13.5.3.1(3,7).0(18,22)]tetracosa-1(20),3(24),4,6,16,18,21-heptaen-11-one (pH and temperature not specified in the publication); 0.000031 mM for (15S)-17-amino-11,15-dicyclohexyl-2-oxa-11,16,18-triazatetracyclo[14.5.3.1(3,7).0(19,23)]pentacosa-1(21),3(25),4,6,17,19,22-heptaen-12-one (pH and temperature not specified in the publication); 0.00006 mM for 16-amino-11-cyclohexyl-2-oxa-11,15,17-triazatetracyclo[13.5.3.1(3,7).0(18,22)]tetracosa-1(20),3(24),4,6,16,18,21-heptaen-12-one (pH and temperature not specified in the publication); 0.000186 mM for (15R)-17-amino-11,15-dicyclohexyl-2-oxa-11,16,18-triazatetracyclo[14.5.3.1(3,7).0(19,23)]pentacosa-1(21),3(25),4,6,17,19,22-heptaen-12-one (pH and temperature not specified in the publication); 0.001 mM for trans-4-[(13S)-15-amino-13-cyclohexyl-11-oxo-2-oxa-10,14,16-triazatetracyclo[12.5.3.1(3,7).0(17,21)]tricosa-1(19),3(23),4,6,15,17,20-heptaen-10-yl]cyclohexanecarboxylic acid (Ki above 0.001 mM, pH and temperature not specified in the publication)

Enzyme: EC 3.4.23.46: memapsin 2.
Lv 2008, Names used: BACE1 [Rattus norvegicus]; beta-secretase [Rattus norvegicus]
Hebert 2008, Protein: sporadic Alzheimer's disease patients
Hebert 2008, Names used: BACE1/beta-secretase
Rajendran 2008, Names used: BACE-1; beta-amyloid cleaving enzyme 1; beta-secretase
Chae 2010, Names used: BACE1; beta-amyloid-cleaving enzyme; beta-secretase
Koike 2010, Names used: BACE1; beta-secretase
Kosicek 2010, Names used: BACE1; beta-secretase
Kihara 2010, Names used: BACE-1; beta-amyloid-converting enzyme-1; beta-site amyloid precursor protein cleaving enzyme-1
Kasturirangan 2010, Names used: alpha-secretase; Asec-1A
Malnar 2010, Names used: BACE-1; BACE1; beta-secretase
Xu 2009, Names used: BACE-1; beta-secretase
Huber 2009, Names used: BACE1; beta-secretase
Hills 2009, Names used: BACE-1; beta-amyloid cleaving enzyme; beta-secretase
Hanessian 2010, Names used: BACE-1; BACE-2; beta-secretase
Malamas 2010a, Names used: BACE2; beta-secretase; beta-site APP cleaving enzyme
Huang 2010, Names used: BACE-1; beta-site amyloid cleaving enzyme; memapsin2